# EIF2S3
Organism: Homo sapiens
Identifier: P41091
Protein name: Eukaryotic translation initiation factor 2 subunit 3

Regulation collected from pathway and interaction resources:
EIF2B5 (Translation initiation factor eIF2B subunit epsilon) activates EIF2S3 [HINT, SIGNOR, Wang; PMID 31048491, 31048492, 34876589, 35271311, 15054402]
EIF1 (Eukaryotic translation initiation factor 1) activates EIF2S3 [HINT, Wang; PMID 32680882, 33289941, 35271311, 37802027]
EIF2B3 (Translation initiation factor eIF2B subunit gamma) activates EIF2S3 [HINT, SIGNOR; PMID 31048492, 33220178, 35271311, 15054402]
EIF5 (Eukaryotic translation initiation factor 5) inhibits EIF2S3 [HINT, Wang; PMID 35271311, 38287194]
CASP3 (Caspase-3) inhibits EIF2S3 [SPIKE; PMID 10672017]
EIF2B1 (Translation initiation factor eIF2B subunit alpha) activates EIF2S3 [Cui2007, SIGNOR, Wang; PMID 15054402]
EIF2B2 (Translation initiation factor eIF2B subunit beta) activates EIF2S3 [SIGNOR; PMID 15054402]
EIF2B4 (Translation initiation factor eIF2B subunit delta) activates EIF2S3 [SIGNOR; PMID 15054402]
PRKCA (Protein kinase C alpha type) acts on EIF2S3 [PhosphoSite, iPTMnet; PMID 21854064]
Signalling regulators without a cited paper, each activates EIF2S3: EIF1AX [Wang]
FOXP3 (Forkhead box protein P3) regulates transcription of EIF2S3 [HTRIdb; PMID 20554955]
HAND2 (Heart- and neural crest derivatives-expressed protein 2) represses transcription of EIF2S3 [GOA; PMID 24161931]
hsa-miR-24-3p targets the mRNA of EIF2S3 [miRTarBase; PMID 24234653]
Phosphorylation at Thr66 by PRKCA [PhosphoSite]
Binding partners, no direction known: CDC123 [HINT, IntAct; PMID 33961781, 35271311, 37507029]; EIF2S1 [Cui2007, HINT, IntAct, Wang; PMID 16288713, 31048491, 31048492, 32680882, 32883864, 33220178, 33289941, 33961781, 34876589, 35271311, 35489072, 37802027, 38287194, 38547060]; EIF2S2 [HINT, IntAct, Lit-BM-17, SPIKE, Wang; PMID 16288713, 31048492, 32680882, 32883864, 33220178, 33289941, 33961781, 35271311, 35489072, 37802027, 38287194, 26186194]; MTG1 [Cui2007, Wang]; NDRG1 [HPRD, SPIKE; PMID 17220478, 17145710]

Intercellular roles and location: intracellular